BPTF: pathway-derived functional interactions
Reactome functional interaction network. Organism: Homo sapiens.

- BPTF is acted on by [expression control] CTCF, USF1, ZNF263.